ISL1 protein (gene ISL1, UniProt A6H796, BMDBP02364)

Organism: Bos taurus
Type: enzyme
General function: Involved in chromatin binding

Associated metabolites:
Zinc